# GATA
Organism: Homo sapiens
Source: Lambert2018, binding domain

Members (11):
- GATA1, GATA2, GATA3, GATA4, GATA5, GATA6, GATAD1, GATAD2A, GATAD2B, TRPS1, ZGLP1